Citric Acid Cycle in Escherichia coli UMNK88
Subsystem of iUMNK88_1353, a genome-scale metabolic model of Escherichia coli UMNK88. It holds 14 reactions and 21 genes.

- 2-Demethylmenaquinol 8 + Fumarate -> 2-Demethylmenaquinone 8 + Succinate in the cytosol. Fumarate reductase (EC 1.3.99.1), encoded by UMNK88_5091 and UMNK88_5092 and UMNK88_5093 and frdA [UMNK88_5094]. MetaNetX MNXR99639.
- ATP + CoA + Succinate <-> ADP + Phosphate + Succinyl-CoA in the cytosol. Succinyl-CoA synthetase (ADP-forming) (EC 6.2.1.5), encoded by sucC [UMNK88_764] and sucD [UMNK88_765]. Rhea 17664, 17663; KEGG R00405; MetaNetX MNXR104635.
- Fumarate + H2O <-> L-Malate in the cytosol. Fumarase (EC 4.2.1.2), encoded by UMNK88_2071 or fumC [UMNK88_2069]. Rhea 12463, 12461; KEGG R01082; MetaNetX MNXR99705.
- L-Malate + NAD+ <-> H+ + NADH + Oxaloacetate in the cytosol. Malate dehydrogenase (EC 1.1.1.37, 1.1.1.299), encoded by mdh [UMNK88_3997]. Rhea 21432, 21433; KEGG R00342; MetaNetX MNXR101439.
- Acetyl-CoA + H2O + Oxaloacetate -> Citrate + CoA + H+ in the cytosol. Citrate synthase (EC 2.3.3.16, 2.3.3.1, 2.3.3.3), encoded by gltA [UMNK88_756]. Rhea 16847, 16846; KEGG R00351; MetaNetX MNXR96920.
- Citrate <-> Cis-Aconitate + H2O in the cytosol. Aconitase (half-reaction A, Citrate hydro-lyase) (EC 4.2.1.3), encoded by acnB [UMNK88_116] or acnA [UMNK88_1607]. Rhea 10230, 10229; KEGG R01325; MetaNetX MNXR95386.
- Cis-Aconitate + H2O <-> Isocitrate in the cytosol. Aconitase (half-reaction B, Isocitrate hydro-lyase) (EC 4.2.1.3), encoded by acnB [UMNK88_116] or acnA [UMNK88_1607]. Rhea 22145, 22144; KEGG R01900; MetaNetX MNXR95387.
- Isocitrate + NADP+ <-> 2-Oxoglutarate + CO2 + NADPH in the cytosol. Isocitrate dehydrogenase (NADP) (EC 1.1.1.42), encoded by icd [UMNK88_1468]. Rhea 19629, 19630; KEGG R00267; MetaNetX MNXR100781.
- 2-Oxoglutarate + CoA + NAD+ -> CO2 + NADH + Succinyl-CoA in the cytosol. 2-Oxogluterate dehydrogenase (EC 1.2.1.52, 2.3.1.61, 1.8.1.4, 1.2.4.2), encoded by lpdA [UMNK88_114] and sucA [UMNK88_762] and sucB [UMNK88_763]. Rhea 27789, 27788; KEGG R08549; MetaNetX MNXR95655.
- Citrate -> Acetate + Oxaloacetate in the cytosol. Citrate lyase (EC 4.1.3.6), encoded by (citF [UMNK88_651] and citE [UMNK88_652] and citD [UMNK88_653]) and citX [UMNK88_650]. Rhea 10763, 10762; KEGG R00362; MetaNetX MNXR96731.
- L-Malate + O2 <-> Hydrogen peroxide + Oxaloacetate in the cytosol. Malate oxidase (EC 1.1.5.4), no gene assigned. Rhea 10513, 10512; KEGG R00360; MetaNetX MNXR101715.
- L-Malate + Ubiquinone-8 -> Oxaloacetate + Ubiquinol-8 in the cytosol. Malate dehydrogenase (ubiquinone 8 as acceptor), encoded by mqo [UMNK88_2758]. Rhea 29084, 29086; MetaNetX MNXR101440.
- L-Malate + Menaquinone 8 -> Menaquinol 8 + Oxaloacetate in the cytosol. Malate dehydrogenase (menaquinone 8 as acceptor), encoded by mqo [UMNK88_2758]. Rhea 29090, 29089; MetaNetX MNXR101441.
- Fumarate + Menaquinol 8 -> Menaquinone 8 + Succinate in the cytosol. Fumarate reductase, encoded by UMNK88_5091 and UMNK88_5092 and UMNK88_5093 and frdA [UMNK88_5094]. Rhea 29216, 29215; MetaNetX MNXR99637.